CG17197, CG17197 gene product from transcript CG17197-RB (Drosophila melanogaster)

Lipid-related gene in the LIPID MAPS Proteome Database (LMP009085). Gene ID 43111. UniProt Q9VBM7.

Synonyms: CG17197-PA; Dmel\CG17197
Map Location: 96F2-96F2
Catalytic Activity: Palmitoyl-CoA + [protein]-L-cysteine = [protein]-S-palmitoyl-L-cysteine + CoA.
Similarity: Belongs to the DHHC palmitoyltransferase family.
Similarity: Contains 1 DHHC-type zinc finger.
Similarity: Contains DHHC-type zinc finger.
GO function: protein-cysteine S-palmitoyltransferase activity (ISS); zinc ion binding (IEA)
GO process: protein palmitoylation (ISS)
GO component: endoplasmic reticulum (IDA); integral component of membrane (IEA)
Domains: Zinc finger, DHHC-type, palmitoyltransferase